Candidate Homo sapiens genes, from OCR of the figure and alias matching: TSC1, TSC2, RHEB, FAS, OPA1, AQP9

Caption: a | CD8+ T cell subsets along their differentiation trajectory can be segregated on the basis of their extracellular acidification rate (ECAR) and oxygen consumption rate (OCR), which are a proxy for glycolytic and oxidative phosphorylation (OXPHOS) metabolism, respectively, as measured by Agilent Seahorse XF analysers (). b | Intrinsic metabolism of memory CD8+ T cells. Glucose-derived carbons are oxidized mostly through OXPHOS in the mitochondria. Fatty acid (FA)-binding proteins (FABPs) coordinate the uptake and intracellular management of lipids, either from extracellular uptake or from synthesis from glucose-derived carbons. Lipids are oxidized in the mitochondria through FA oxidation (FAO) via a mitochondrial transport mechanism involving the carnitine shuttle. The pentose phosphate pathway (PPP) provides the necessary NADPH to maintain adequate redox levels, fuel FA synthesis and provide metabolic intermediates for the synthesis of nucleotides. Growth factors and the overall metabolic and energetic state of the cell control mechanistic target of rapamycin complex 1 (mTORC1)–mTORC2 complexes to coordinate the flux of nutrients into anabolic or catabolic processes. Kinases are coloured green, metabolic enzymes are coloured blue, transporters are coloured pink, transcription factors are coloured light pink and other proteins are coloured orange. AMPKα, 5’-AMP-activated protein kinase catalytic subunit-α; AQP9, aquaporin 9; CPT1α, carnitine palmitoyltransferase 1α; DRP1, dynamin-related protein 1; ETC, electron transport chain; MCJ, methylation-controlled J protein; 6-P, 6-phosphate; PDH, pyruvate dehydrogenase; PI3K, phosphoinositide 3-kinase; TAG, triacylglycerol; TCA, tricarboxylic acid; TSC, tuberious sclerosis complex.
Paper: CD8+ T cell metabolism in infection and cancer. Miguel Reina-Campos, et al. Nat Rev Immunol. ;21(11):718-738. PMC8806153, F3
Pathway figure: Metabolism of memory CD8+ T cell differentiation
